Type: synthetic organic

Targets:
ETA receptor [EDNRA] (antagonist, selective; pKi 8.9; human; PMID 10956219)
ETB receptor [EDNRB] (antagonist; pKi 4.7; human; PMID 10956219)

Ligand: BMS-193884